GLYCOPROTEIN-ETCETERA-GALACTOSE (cpd27125) in ModelSEED biochemistry

formula C12H21O10R, charge 0; SMILES *O[C@@H]1O[C@H](CO)[C@H](O)[C@H](O)[C@H]1O[C@@H]1O[C@@H](C)[C@@H](O)[C@@H](O)[C@@H]1O

MetaCyc GLYCOPROTEIN-ETCETERA-GALACTOSE

Consumed in:
- UDP-galactose + GLYCOPROTEIN-ETCETERA-GALACTOSE <=> UDP + H+ + Galactosyl-fucosyl-galactosyl-R (rxn17593, EC 2.4.1.37)
- UDP-N-acetyl-D-galactosamine + GLYCOPROTEIN-ETCETERA-GALACTOSE <=> UDP + H+ + N-Acetyl-alpha-D-galactosaminyl-(1,3)-[alpha-L-fucosyl-(1,2)]-D- galactoside (rxn17595, EC 2.4.1.40)